4-methyl-7,8-dihydroxycoumarin
Homo sapiens, Comparative Toxicogenomics Database, MeSH C527385

Interactions in context:
- 4-methyl-7,8-dihydroxycoumarin inhibits the reaction [1-Naphthylisothiocyanate results in increased expression of CYP7A1 protein] (PMID 36581201)
- 4-methyl-7,8-dihydroxycoumarin inhibits the reaction [1-Naphthylisothiocyanate results in increased expression of GPT protein] (PMID 36581201)

Effects on cell and tissue processes:
- 4-methyl-7,8-dihydroxycoumarin inhibits the reaction [[1-Naphthylisothiocyanate affects bile acid metabolic process] which results in increased abundance of Bile Acids and Salts], in Liver, Cell Line, Tumor (PMID 36581201)
- 4-methyl-7,8-dihydroxycoumarin inhibits the reaction [1-Naphthylisothiocyanate results in decreased cellular metabolic process], in Liver, Cell Line, Tumor (PMID 36581201)
- 4-methyl-7,8-dihydroxycoumarin affects reactive oxygen species metabolic process, in MCF-7 Cells, Intracellular Space (PMID 18164200)
- [4-methyl-7,8-dihydroxycoumarin affects reactive oxygen species metabolic process] which results in decreased abundance of Hydrogen Peroxide, in MCF-7 Cells, Intracellular Space (PMID 18164200)
- 4-methyl-7,8-dihydroxycoumarin inhibits the reaction [[Doxorubicin affects reactive oxygen species metabolic process] which results in increased abundance of Reactive Oxygen Species], in MCF-7 Cells, Intracellular Space (PMID 18164200)
